# Agtrap
Organism: Mus musculus
Protein name: Type-1 angiotensin II receptor-associated protein

Receptors in cell-cell communication lists:
Rack1 (Small ribosomal subunit protein RACK1): listed by CellTalkDB; PMID 11733189